Organism: Homo sapiens

Regulation collected from pathway and interaction resources:
- GSK3B (Glycogen synthase kinase-3 beta) activates [this gene product] [SIGNOR; PMID 23085750]
- MYC (Myc proto-oncogene protein) inhibits [this gene product] [SPIKE; PMID 17093053]
- Signalling regulators without a cited paper, each inhibits [this gene product]: ATF3 [Wang]
- SP1 (Transcription factor Sp1) induces transcription of [this gene product] [ExTRI, NTNU.Curated, ReMap, DoRothEA confidence D; PMID 16054710, 22609358]
- TP53 (Cellular tumor antigen p53) induces transcription of [this gene product] [ExTRI, NTNU.Curated, RegNetwork, TRED, DoRothEA confidence D; PMID 12673251, 18174288]
- AR (Androgen receptor) regulates transcription of [this gene product] [HTRIdb; PMID 20610535]
- E2F1 (Transcription factor E2F1) induces transcription of [this gene product] [ExTRI, NTNU.Curated; PMID 17471234]
- EPAS1 (Endothelial PAS domain-containing protein 1) regulates transcription of [this gene product] [PAZAR; PMID 20061373]
- FOXO3 (Forkhead box protein O3) induces transcription of [this gene product] [HTRI, HTRIdb, DoRothEA confidence D; PMID 18226221]
- FOXP3 (Forkhead box protein P3) regulates transcription of [this gene product] [HTRIdb; PMID 20554955]
- NR1I2 (Nuclear receptor subfamily 1 group I member 2) induces transcription of [this gene product] [TRRUST, DoRothEA confidence D; PMID 21072196]
- STAT1 (Signal transducer and activator of transcription 1-alpha/beta) regulates transcription of [this gene product] [PAZAR, ReMap, DoRothEA confidence B; PMID 17558387]
- hsa-miR-181a-5p targets the mRNA of [this gene product] [miRTarBase; PMID 22581522, 25182666]
- hsa-miR-101-3p targets the mRNA of [this gene product] [miRTarBase; PMID 25230316]
- hsa-miR-124-3p targets the mRNA of [this gene product] [miRTarBase; PMID 24184980]
- hsa-miR-148a targets the mRNA of [this gene product] [miRTarBase; PMID 35858897]
- hsa-miR-152-3p targets the mRNA of [this gene product] [miRTarBase; PMID 34680020]
- hsa-miR-200a-3p targets the mRNA of [this gene product] [miRTarBase; PMID 37975481]
- hsa-miR-200b* targets the mRNA of [this gene product] [miRTarBase; PMID 34078414]
- hsa-miR-213;hsa-miR-181a* targets the mRNA of [this gene product] [miRTarBase; PMID 31897348]
- hsa-miR-543 targets the mRNA of [this gene product] [miRTarBase; PMID 33042458]
- hsa-miR-653-5p targets the mRNA of [this gene product] [miRTarBase; PMID 36605481]
- Binding partners, no direction known: APOM [HPRD, SPIKE; PMID 16169070]; CELSR2 [HPRD, SPIKE; PMID 16169070]; EHMT2 [HPRD, SPIKE; PMID 16189514]; GTF3C1 [HPRD, SPIKE; PMID 16169070]; KLF4 [HPRD, SPIKE; PMID 10802067, 16189514]; PNO1 [HPRD, SPIKE; PMID 16169070]; POLA2 [HPRD, SPIKE; PMID 16169070]; SP1 [BioGRID, HPRD; PMID 22169644, 24130502, 12433697]

Intercellular roles and location: intracellular

Target: KLF6
Identifier: Q99612
Protein name: Krueppel-like factor 6